# mmu-miR-693-5p

Organism: Mus musculus
Source: miRTarBase
Content: experimentally tested microRNA to target interactions; genes are those of the organism named

Weak evidence from HITS-CLIP, PMID 21258322 (12):
Rs1 Msl1 Sh2d4a Ulk1 Pigv Mkrn2os Nemp2 Cpne9 Rab3c Gng2 Gm7609 Ubn2

Weak evidence from HITS-CLIP, PMID 25083871 (5):
Ado, Dcbld2, Dzip3, Glcci1, Mtpn
